Biogenesis pathways and mutual regulatory relationships of mRNA, miRNA, lncRNA, and circRNA
Exploring the Key Signaling Pathways and ncRNAs in Colorectal Cancer. Yun Ju Lee, et al. Int J Mol Sci. 2024 Apr;25(8). PMC11050203, F2

Biogenesis pathways and mutual regulatory relationships of mRNA, miRNA, lncRNA, and circRNA. (a) mRNA generated from a gene undergoes capping, tailing, and splicing to produce mature mRNA. This mature mRNA is regulated directly by miRNA or indirectly by lncRNA or circRNA in the cytoplasm, thereby controlling the translation of the mRNA. (b) CircRNA is generated through back-splicing, intron-pairing-driven circularization, and lariat-driven circularization. Back-splicing involves connecting the 5′ splice donor site downstream to the 3ʹ splice acceptor site upstream, forming a circular structure. In intron-pairing-driven circularization, circRNA is formed by the binding of inverted complementary sequences on the sides of long intron base pairs. Lariat-driven circularization occurs when the excision process of regular splicing fails, resulting in the generation of a circRNA. CircRNA binds to miRNA, indirectly influencing gene expression by preventing miRNA from binding to target genes. (c) Pri-miRNA is transcribed from the miRNA gene and is cleaved by Drosha to produce pre-miRNA. The pre-miRNA is then transported to the cytoplasm and processed to form a miRNA duplex by Dicer. One of the strands binds with AGO to form the RISC, which subsequently interacts with the target mRNA, leading to an inhibition of translation. (d) LncRNA is generated from DNA similarly to mRNA, undergoing capping, splicing, and tailing. Once generated, lncRNA in the cytoplasm binds to miRNA, indirectly affecting gene expression by inhibiting miRNA from binding to target genes. mRNA: messenger RNA; miRNA: microRNA; lncRNA: long non-coding RNA; circRNA: circular RNA; pri-miRNA: primary miRNA; pre-miRNA: precursor miRNA; AGO: Argonaute; RISC: RNA-induced silencing complex

Automatic matches of the figure's words to Homo sapiens gene names (unchecked): SMC2, CTAA1, LNPEP, SERPINB6, HACD1, CAP1, SORBS1, BRD4, CAP2, DROSHA, DICER1, FBXW7, SCPEP1
